emericellin biosynthetic gene cluster from Aspergillus nidulans FGSC A4 (MIBiG BGC0001271)

Organism: Aspergillus nidulans FGSC A4 (NCBI taxon 227321)
Biosynthetic class: PKS
Locus: BN001308.1, positions 4376518-4406428
Annotation: completeness unknown, quality questionable, entry retired (Entry is split over multiple genomic loci).

Compounds
- emericellin: C25H28O5, 408.1937 Da; SMILES CC1=CC2=C(C(=C1OCC=C(C)C)CO)C(=O)C3=C(C=CC(=C3O2)CC=C(C)C)O; database ids pubchem:5491812

References: PMID 21351751